# SPONDYLOCOSTAL DYSOSTOSIS, AUTOSOMAL RECESSIVE 2
Organism: Homo sapiens
Source: DisGeNet, disease

Members (5):
DLL3, HES7, LFNG, MESP2, RIPPLY2